MNXR136231: isopentadecanoyl-phosphatidylserine decarboxylase

Reaction: Diisopentadecanoylphosphatidylserine (MNXM11397) = CO2 (MNXM13) + Diisopentadecanoylphosphatidylethanolamine (MNXM7307)
Not balanced or not checked.
EC numbers: 4.1.1.65 (phosphatidylserine decarboxylase)

The same reaction in each source database:
- ModelSEED rxn10235 (isopentadecanoyl-phosphatidylserine decarboxylase): 2 H+ + Diisopentadecanoylphosphatidylserine = CO2 + Diisopentadecanoylphosphatidylethanolamine
